VDAC2
Organism: Homo sapiens
Identifier: P45880
Protein name: Non-selective voltage-gated ion channel VDAC2

Regulation collected from pathway and interaction resources:
1. Signalling regulators without a cited paper, each acts on VDAC2: AKT1 [PhosphoSite]
2. Signalling regulators without a cited paper, each inhibits VDAC2: BID [Cui2007, Wang]
3. Signalling regulators without a cited paper, each activates VDAC2: PPID [KEGG-MEDICUS]
4. AR (Androgen receptor) regulates transcription of VDAC2 [HTRIdb; PMID 20610535]
5. Binding partners, no direction known: CFTR [HINT, IntAct; PMID 26618866, 35156780]

Intercellular roles and location: extracellular, intracellular, transmembrane